Candidate Mus musculus genes, from OCR of the figure and alias matching: Sts, Hsd3b, Hsd11b1

Caption: Biosynthetic pathway for steroid hormones. Biosynthetic pathway for (A) progestagens, (B) gluco- and mineralocorticoids, (C) androgens, and (D) estrogens. Enzymes involved in the steroidogenic pathway are shown next to the arrows, those enzymes being detected in the present study were highlighted in bold (the figure was adapted from Fig. 1 in MacKenzie et al. CYP11A1: cholesterol monooxygenase, CYP11B2: aldosterone synthase, CYP17: steroid-17α-hydroxylase, CYP19: aromatase, CYP21: steroid 21-hydroxylase, HSD3A: 3α-hydroxysteroid dehydrogenase, HSD3B: 3β-hydroxysteroid dehydrogenase, HSD11B1: 11ß-hydroxysteroid dehydrogenase type 1, HSD11B2: 11 ß-hydroxysteroid dehydrogenase type 2, HSD17B12: 17ß-hydroxysteroid dehydrogenase type 12, SR5A1: steroid-5α-reductase, StAR: steroidogenic acute regulatory protein, STS: steroid sulfatase, SULT: sulfotransferase.
Paper: Blood and adipose tissue steroid metabolomics and mRNA expression of steroidogenic enzymes in periparturient dairy cows differing in body condition. K. Schuh, et al. Sci Rep. 2022;12:2297. PMC8831572, F1
Pathway figure: Blood and adipose tissue steroid metabolomics and mRNA expression of steroidogenic enzymes in periparturient dairy cows differing in body condition
